Mefv (Mediterranean fever)
Mus musculus, PhosphoSitePlus regulatory sites

Protein type: Actin-binding
UniProt: Q9JJ26

Modified sites with a known effect (2):
- S205 phosphorylation: AQLRRNVsSAGRLQG | function: molecular association, regulation; activity, inhibited | protein binding: pyrin (induced); 14-3-3 epsilon (induced) | PMID 27482109; 37787552
- S241 phosphorylation: SGKKRPRsLEITTYS | function: molecular association, regulation; activity, inhibited | protein binding: 14-3-3 epsilon (induced) | note: dephosphorylation triggers 14-3-3 dissociation,  activation, formation of an oligomeric Pyrin inflammasome complex | PMID 27482109
